# 2-Ketospirilloxanthin
KEGG compound C15884
Also called: 2-Oxospirilloxanthin

[Properties]
- Formula: C42H58O3
- Exact mass: 610.4386
- Mol weight: 610.91

[Reactions]
- Spirilloxanthin + 2 Oxygen + 4 Reduced ferredoxin + 4 H+ <=> 2-Ketospirilloxanthin + 3 H2O + 4 Oxidized ferredoxin (R07525, EC 1.14.15.9)
- 2-Ketospirilloxanthin + 2 Oxygen + 4 Reduced ferredoxin + 4 H+ <=> 2,2'-Diketospirilloxanthin + 3 H2O + 4 Oxidized ferredoxin (R07526, EC 1.14.15.9)

[Pathways]
- Carotenoid biosynthesis (map00906)
- Metabolic pathways (map01100)
- Biosynthesis of secondary metabolites (map01110)

[Classification]
- Lipids > PR  Prenol lipids > PR01 Isoprenoids > PR0107 C40 isoprenoids (tetraterpenes)

[Cross-references]
- PubChem: 47205204
- LIPIDMAPS: LMPR01070153
- KNApSAcK: C00023013
- NIKKAJI: J1.083.650F
